UGT1A9 (UDP glucuronosyltransferase 1 family, polypeptide A9)
Signalling relations curated in SPIKE. Organism: Homo sapiens.

- Upstream: HNF4A regulates (effect not stated) UGT1A9 by transcription regulation [Aueviriyavit 2007, PMID 17965524]